MNXR108722: S-adenosyl-L-methionine:protein-L-isoaspartate O-methyltransferase

Reaction: S-adenosyl-L-homocysteine (MNXM1102167) + Protein L-isoaspartate methyl ester (MNXM12776) + H(+) (MNXM1) = S-adenosyl-L-methionine (MNXM1363767) + Protein L-isoaspartate (MNXM93864)
Mass and charge balanced.
Compounds:
- S-adenosyl-L-homocysteine (MNXM1102167; chebi:57856), C14H20N6O5S, charge 0, SMILES NC1=NC=NC2=C1N=CN2[C@@H]1O[C@H](CSCC[C@H]([NH3+])C(=O)[O-])[C@@H](O)[C@H]1O
- Protein L-isoaspartate methyl ester (MNXM12776; chebi:8534), C6H8N2O4*2, charge 0, SMILES [*]NC(=O)C[C@H](NC([*])=O)C(=O)OC
- H(+) (MNXM1; mnx:PROTON), H, charge 1, SMILES [H+]
- S-adenosyl-L-methionine (MNXM1363767; chebi:59789), C15H23N6O5S, charge 1, SMILES C[S+](CC[C@H]([NH3+])C(=O)[O-])C[C@H]1O[C@@H](N2C=NC3=C2N=CN=C3N)[C@H](O)[C@@H]1O
- Protein L-isoaspartate (MNXM93864; keggC:C03306), C5H6N2O4*2, charge 0, SMILES [*]NC(=O)C[C@H](NC([*])=O)C(=O)O
EC numbers: 2.1.1.77 (protein-L-isoaspartate(D-aspartate) O-methyltransferase)

The same reaction in each source database:
- KEGG R04190 (S-adenosyl-L-methionine:protein-L-isoaspartate O-methyltransferase): S-Adenosyl-L-methionine + Protein L-isoaspartate <=> S-Adenosyl-L-homocysteine + Protein L-isoaspartate methyl ester
- ModelSEED rxn06614 (S-Adenosyl-L-methionine:protein-L-isoaspartate O-methyltransferase; R04190): S-Adenosyl-L-methionine + Protein L-isoaspartate = S-Adenosyl-homocysteine + Protein L-isoaspartate methyl ester
